NDRG1: innate immunity interactions
Curated in InnateDB. Organism: Homo sapiens.

STAT5A physically associates with NDRG1 gene (physical association; NDRG1 DNA). chromatin immunoprecipitation array, CD4-positive, alpha-beta T cell, peripheral blood, PMID 24497979